L-proline biosynthesis in Bacillus cereus (strain AH820)

Class: Amino-acid biosynthesis

Sub-pathway: L-glutamate 5-semialdehyde from L-glutamate
Step 2 of 2: Gamma-glutamyl phosphate reductase, gene proA (BCAH820_2988), UniProt B7JD15, EC 1.2.1.41
  L-glutamate 5-semialdehyde + phosphate + NADP(+) = L-glutamyl 5-phosphate + NADPH + H(+) [RHEA:19541]
  Location: Cytoplasm
  Function: Catalyzes the NADPH-dependent reduction of L-glutamate 5-phosphate into L-glutamate 5-semialdehyde and phosphate. The product spontaneously undergoes cyclization to form 1-pyrroline-5-carboxylate.
  Evidence for the pathway: by sequence model
